# 2-Oxohept-3-enedioate <=> 2-Hydroxyhepta-2,4-dienedioate
KEGG reaction R04134

Equation:
2-Oxohept-3-enedioate <=> 2-Hydroxyhepta-2,4-dienedioate

Compounds:
- 2-Oxohept-3-enedioate (C03063, C7H8O5)
- 2-Hydroxyhepta-2,4-dienedioate (C05600, C7H8O5)

Substrate-product pairs:
- 2-Oxohept-3-enedioate / 2-Hydroxyhepta-2,4-dienedioate (RC01085)

Pathways:
- Tyrosine metabolism (map00350)
- Metabolic pathways (map01100)
- Microbial metabolism in diverse environments (map01120)
- Degradation of aromatic compounds (map01220)

Modules:
- Homoprotocatechuate degradation, homoprotocatechuate => 2-oxohept-3-enedioate (M00533)

Enzymes:
- (EC 5.3.3.-)

Orthologs:
- 5-oxopent-3-ene-1,2,5-tricarboxylate decarboxylase / 2-hydroxyhepta-2,4-diene-1,7-dioate isomerase (hpaG, K05921)
